Glycogen biosynthesis in Marinobacter nauticus (strain ATCC 700491 / DSM 11845 / VT8) (Marinobacter aquaeolei)

Class: Glycan biosynthesis

Member: Glycogen synthase, gene glgA (Maqu_1435), UniProt A1U0K2, EC 2.4.1.21
  [(1->4)-alpha-D-glucosyl](n) + ADP-alpha-D-glucose = [(1->4)-alpha-D-glucosyl](n+1) + ADP + H(+) [RHEA:18189]
  Evidence for the pathway: by sequence model
Member: 1,4-alpha-glucan branching enzyme GlgB, gene glgB (Maqu_1434), UniProt A1U0K1, EC 2.4.1.18
  Transfers a segment of a (1->4)-alpha-D-glucan chain to a primary hydroxy group in a similar glucan chain.
  Evidence for the pathway: by sequence model
